MNXR103259: phosphosulfolactate synthase

Reaction: sulfite + phosphoenolpyruvate = L-sulfolactyl phosphate
Not balanced or not checked.

The same reaction in each source database:
- BiGG PSLS: L-sulfolactyl phosphate = H+ + Phosphoenolpyruvate + Sulfite
- ModelSEED rxn10593 (phosphosulfolactate synthase; PSLS): Phosphoenolpyruvate + Sulfite = L-sulfolactyl phosphate
